Regulog: GlvR - Bacillales
Species: Bacillales
Database: RegPrecise 3
Biological process: Maltose utilization
Effector: Maltose-6-phosphate
Regulator family: RpiR
Regulator type: Transcription factor
Regulation mode: activator
Genomes: Bacillus subtilis subsp. subtilis str. 168 (3 genes); Bacillus licheniformis DSM 13 (3 genes); Bacillus amyloliquefaciens FZB42 (3 genes)
Most common sites: GAGAAATTTCCCGCTCTATGGGAAAAA, GGGAAAGTTCCCGTTTTTCGGGAAAAT, GGGAACTTTCCCGCTTTTTGAGAAAAA

Regulated gene orthologs, most conserved first:
- glvA (Maltose-6'-phosphate glucosidase (EC 3.2.1.122)): 3 of 3 genomes (BSU08180, BLi00855, RBAM_008360)
- glvR (Transcriptional activator of maltose utilization, RpiR family): 3 of 3 genomes (BSU08190, BLi00856, RBAM_008370)
- glvC (PTS system, maltose-specific IIC component (EC 2.7.1.69) / PTS system, maltose-specific IIB component (EC 2.7.1.69)): 3 of 3 genomes (BSU08200, BLi00857, RBAM_008380)
